Pathway: 3-deoxy-D-manno-octulosonate biosynthesis
Organism: Bordetella parapertussis (strain 12822 / ATCC BAA-587 / NCTC 13253)

Class: Carbohydrate biosynthesis

Sub-pathway: 3-deoxy-D-manno-octulosonate from D-ribulose 5-phosphate
Step 2 of 3: 2-dehydro-3-deoxyphosphooctonate aldolase, gene kdsA (BPP3254), UniProt Q7W5N7, EC 2.5.1.55
  D-arabinose 5-phosphate + phosphoenolpyruvate + H2O = 3-deoxy-alpha-D-manno-2-octulosonate-8-phosphate + phosphate [RHEA:14053]
  Location: Cytoplasm
  Evidence for the pathway: by sequence model
